Pax1: innate immunity interactions
Curated in InnateDB. Organism: Mus musculus.

- Pax1 physically interacts with Stat3 (physical interaction; Pax1 dna). chromatin immunoprecipitation assays, fibroblast, embryonic fibroblast cell line, PMID 18065416